fenvalerate (part 2 of 4)
Rattus norvegicus, Comparative Toxicogenomics Database, MeSH C017690

- Dexamethasone promotes the reaction [fenvalerate results in increased expression of CYP3A23-3A1 mRNA] (PMID 20599767)
- fenvalerate promotes the reaction [Dexamethasone results in increased expression of CYP3A23-3A1 mRNA] (PMID 20599767)
- [cypermethrin co-treated with decamethrin co-treated with fenvalerate co-treated with cyhalothrin co-treated with Allethrins] results in decreased expression of CYP4F4 protein (PMID 34896426)
- [Allethrins co-treated with cyhalothrin co-treated with cypermethrin co-treated with decamethrin co-treated with fenvalerate] results in decreased expression of DAZAP1 mRNA (PMID 33051911)
- [cypermethrin co-treated with decamethrin co-treated with fenvalerate co-treated with cyhalothrin co-treated with Allethrins] affects the expression of DAZAP1 mRNA (PMID 34896426)
- [cypermethrin co-treated with decamethrin co-treated with fenvalerate co-treated with cyhalothrin co-treated with Allethrins] results in decreased expression of DAZAP1 mRNA (PMID 33396045)
- [cypermethrin co-treated with decamethrin co-treated with fenvalerate co-treated with cyhalothrin co-treated with Allethrins] results in decreased expression of DDR1 protein (PMID 34896426)
- [Allethrins co-treated with cyhalothrin co-treated with cypermethrin co-treated with decamethrin co-treated with fenvalerate] results in decreased expression of DDX25 mRNA (PMID 33051911)
- [cypermethrin co-treated with decamethrin co-treated with fenvalerate co-treated with cyhalothrin co-treated with Allethrins] affects the expression of DDX25 mRNA (PMID 34896426)
- [cypermethrin co-treated with decamethrin co-treated with fenvalerate co-treated with cyhalothrin co-treated with Allethrins] results in decreased expression of DDX25 mRNA (PMID 33396045)
- [Allethrins co-treated with cyhalothrin co-treated with cypermethrin co-treated with decamethrin co-treated with fenvalerate] results in decreased expression of DDX3Y mRNA (PMID 33051911)
- [cypermethrin co-treated with decamethrin co-treated with fenvalerate co-treated with cyhalothrin co-treated with Allethrins] results in decreased expression of DDX3Y mRNA (PMID 33396045, 34896426)
- [cypermethrin co-treated with decamethrin co-treated with fenvalerate co-treated with cyhalothrin co-treated with Allethrins] results in decreased expression of DDX46 protein (PMID 34896426)
- [cypermethrin co-treated with decamethrin co-treated with fenvalerate co-treated with cyhalothrin co-treated with Allethrins] results in decreased expression of DHX30 protein (PMID 34896426)
- [cypermethrin co-treated with decamethrin co-treated with fenvalerate co-treated with cyhalothrin co-treated with Allethrins] results in decreased expression of DLG2 protein (PMID 34896426)
- [cypermethrin co-treated with decamethrin co-treated with fenvalerate co-treated with cyhalothrin co-treated with Allethrins] results in decreased expression of DLST protein (PMID 34896426)
- [Allethrins co-treated with cyhalothrin co-treated with cypermethrin co-treated with decamethrin co-treated with fenvalerate] affects the expression of DNMT1 mRNA (PMID 33051911)
- [Allethrins co-treated with cyhalothrin co-treated with cypermethrin co-treated with decamethrin co-treated with fenvalerate] results in decreased expression of DNMT3A mRNA (PMID 33051911)
- [cypermethrin co-treated with decamethrin co-treated with fenvalerate co-treated with cyhalothrin co-treated with Allethrins] results in decreased expression of DNMT3A mRNA (PMID 33396045)
- [cypermethrin co-treated with decamethrin co-treated with fenvalerate co-treated with cyhalothrin co-treated with Allethrins] results in increased expression of DNMT3A mRNA (PMID 34896426)
- [fenvalerate co-treated with Allethrins co-treated with cypermethrin co-treated with decamethrin co-treated with cyhalothrin] results in increased expression of DNMT3A mRNA (PMID 36053783)
- [Allethrins co-treated with cyhalothrin co-treated with cypermethrin co-treated with decamethrin co-treated with fenvalerate] results in decreased expression of DNMT3B mRNA (PMID 33051911)
- [cypermethrin co-treated with decamethrin co-treated with fenvalerate co-treated with cyhalothrin co-treated with Allethrins] affects the expression of DNMT3B mRNA (PMID 34896426)
- [cypermethrin co-treated with decamethrin co-treated with fenvalerate co-treated with cyhalothrin co-treated with Allethrins] results in increased expression of DNMT3B mRNA (PMID 33396045)
- [fenvalerate co-treated with Allethrins co-treated with cypermethrin co-treated with decamethrin co-treated with cyhalothrin] results in decreased expression of DNMT3B mRNA (PMID 36053783)
- [cypermethrin co-treated with decamethrin co-treated with fenvalerate co-treated with cyhalothrin co-treated with Allethrins] results in decreased expression of DUOX2 protein (PMID 34896426)
- [cypermethrin co-treated with decamethrin co-treated with fenvalerate co-treated with cyhalothrin co-treated with Allethrins] results in decreased expression of ECEL1 protein (PMID 34896426)
- [cypermethrin co-treated with decamethrin co-treated with fenvalerate co-treated with cyhalothrin co-treated with Allethrins] results in decreased expression of ELAC2 protein (PMID 34896426)
- [Allethrins co-treated with cyhalothrin co-treated with cypermethrin co-treated with decamethrin co-treated with fenvalerate] affects the expression of EP300 mRNA (PMID 33051911)
- [cypermethrin co-treated with decamethrin co-treated with fenvalerate co-treated with cyhalothrin co-treated with Allethrins] results in decreased expression of EP300 mRNA (PMID 33396045, 34896426)
- [fenvalerate co-treated with Allethrins co-treated with cypermethrin co-treated with decamethrin co-treated with cyhalothrin] results in decreased expression of EP300 mRNA (PMID 36053783)
- [cypermethrin co-treated with decamethrin co-treated with fenvalerate co-treated with cyhalothrin co-treated with Allethrins] results in decreased expression of EPHA3 protein (PMID 34896426)
- [cypermethrin co-treated with decamethrin co-treated with fenvalerate co-treated with cyhalothrin co-treated with Allethrins] results in decreased expression of EPHA6 protein (PMID 34896426)
- [cypermethrin co-treated with decamethrin co-treated with fenvalerate co-treated with cyhalothrin co-treated with Allethrins] results in increased expression of ERBB3 protein (PMID 34896426)
- [cypermethrin co-treated with decamethrin co-treated with fenvalerate co-treated with cyhalothrin co-treated with Allethrins] results in decreased expression of ERC2 protein (PMID 34896426)
- [cypermethrin co-treated with decamethrin co-treated with fenvalerate co-treated with cyhalothrin co-treated with Allethrins] results in decreased expression of ERCC3 protein (PMID 34896426)
- [cypermethrin co-treated with decamethrin co-treated with fenvalerate co-treated with cyhalothrin co-treated with Allethrins] results in decreased expression of ESM1 protein (PMID 34896426)
- [cypermethrin co-treated with decamethrin co-treated with fenvalerate co-treated with cyhalothrin co-treated with Allethrins] results in decreased expression of EXOC3 protein (PMID 34896426)
- [Allethrins co-treated with cyhalothrin co-treated with cypermethrin co-treated with decamethrin co-treated with fenvalerate] results in increased expression of EZH2 mRNA (PMID 33051911)
- [cypermethrin co-treated with decamethrin co-treated with fenvalerate co-treated with cyhalothrin co-treated with Allethrins] affects the expression of EZH2 mRNA (PMID 33396045)
- [cypermethrin co-treated with decamethrin co-treated with fenvalerate co-treated with cyhalothrin co-treated with Allethrins] results in decreased expression of EZH2 mRNA (PMID 34896426)
- [fenvalerate co-treated with Allethrins co-treated with cypermethrin co-treated with decamethrin co-treated with cyhalothrin] results in increased expression of EZH2 mRNA (PMID 36053783)
- [cypermethrin co-treated with decamethrin co-treated with fenvalerate co-treated with cyhalothrin co-treated with Allethrins] results in decreased expression of FARP1 protein (PMID 34896426)
- [cypermethrin co-treated with decamethrin co-treated with fenvalerate co-treated with cyhalothrin co-treated with Allethrins] results in decreased expression of FBLN5 protein (PMID 34896426)
- [cypermethrin co-treated with decamethrin co-treated with fenvalerate co-treated with cyhalothrin co-treated with Allethrins] results in increased expression of FEM1B protein (PMID 34896426)
- [cypermethrin co-treated with decamethrin co-treated with fenvalerate co-treated with cyhalothrin co-treated with Allethrins] results in decreased expression of FHL5 protein (PMID 34896426)
- [cypermethrin co-treated with decamethrin co-treated with fenvalerate co-treated with cyhalothrin co-treated with Allethrins] results in decreased expression of FLT1 protein (PMID 34896426)
- [cypermethrin co-treated with decamethrin co-treated with fenvalerate co-treated with cyhalothrin co-treated with Allethrins] results in decreased expression of FLT4 protein (PMID 34896426)
- [cypermethrin co-treated with decamethrin co-treated with fenvalerate co-treated with cyhalothrin co-treated with Allethrins] results in increased expression of FSHB protein (PMID 34896426)
- [fenvalerate co-treated with Allethrins co-treated with cypermethrin co-treated with decamethrin co-treated with cyhalothrin] results in increased expression of FSHB protein (PMID 36053783)
- [Allethrins co-treated with cyhalothrin co-treated with cypermethrin co-treated with decamethrin co-treated with fenvalerate] affects the expression of FSHR mRNA (PMID 33051911)
- [cypermethrin co-treated with decamethrin co-treated with fenvalerate co-treated with cyhalothrin co-treated with Allethrins] results in increased expression of FSHR mRNA (PMID 33396045, 34896426)
- [fenvalerate co-treated with Allethrins co-treated with cypermethrin co-treated with decamethrin co-treated with cyhalothrin] results in decreased expression of FSHR mRNA (PMID 36053783)
- [cypermethrin co-treated with decamethrin co-treated with fenvalerate co-treated with cyhalothrin co-treated with Allethrins] results in decreased expression of GARS1 protein (PMID 34896426)
- [Allethrins co-treated with cyhalothrin co-treated with cypermethrin co-treated with decamethrin co-treated with fenvalerate] affects the expression of GATA4 mRNA (PMID 33051911)
- [cypermethrin co-treated with decamethrin co-treated with fenvalerate co-treated with cyhalothrin co-treated with Allethrins] affects the expression of GATA4 mRNA (PMID 34896426)
- [fenvalerate co-treated with Allethrins co-treated with cypermethrin co-treated with decamethrin co-treated with cyhalothrin] results in decreased expression of GATA4 mRNA (PMID 36053783)
- [cypermethrin co-treated with decamethrin co-treated with fenvalerate co-treated with cyhalothrin co-treated with Allethrins] results in decreased expression of GC protein (PMID 34896426)
- [cypermethrin co-treated with decamethrin co-treated with fenvalerate co-treated with cyhalothrin co-treated with Allethrins] results in decreased expression of GCLC protein (PMID 34896426)
- [Allethrins co-treated with cyhalothrin co-treated with cypermethrin co-treated with decamethrin co-treated with fenvalerate] results in decreased expression of GDNF mRNA (PMID 33051911)
- [cypermethrin co-treated with decamethrin co-treated with fenvalerate co-treated with cyhalothrin co-treated with Allethrins] affects the expression of GDNF mRNA (PMID 34896426)
- [cypermethrin co-treated with decamethrin co-treated with fenvalerate co-treated with cyhalothrin co-treated with Allethrins] results in increased expression of GDNF mRNA (PMID 33396045)
- [Allethrins co-treated with cyhalothrin co-treated with cypermethrin co-treated with decamethrin co-treated with fenvalerate] results in decreased expression of GFRA1 mRNA (PMID 33051911)
- [cypermethrin co-treated with decamethrin co-treated with fenvalerate co-treated with cyhalothrin co-treated with Allethrins] results in decreased expression of GFRA1 mRNA (PMID 33396045, 34896426)
- [cypermethrin co-treated with decamethrin co-treated with fenvalerate co-treated with cyhalothrin co-treated with Allethrins] results in decreased expression of GIMAP8 protein (PMID 34896426)
- [cypermethrin co-treated with decamethrin co-treated with fenvalerate co-treated with cyhalothrin co-treated with Allethrins] results in decreased expression of GNL1 protein (PMID 34896426)
- [cypermethrin co-treated with decamethrin co-treated with fenvalerate co-treated with cyhalothrin co-treated with Allethrins] results in increased expression of GNRH1 protein (PMID 34896426)
- [cypermethrin co-treated with decamethrin co-treated with fenvalerate co-treated with cyhalothrin co-treated with Allethrins] results in decreased expression of GPHN protein (PMID 34896426)
- [cypermethrin co-treated with decamethrin co-treated with fenvalerate co-treated with cyhalothrin co-treated with Allethrins] affects the activity of GPT protein (PMID 35678313)
- [cypermethrin co-treated with decamethrin co-treated with fenvalerate co-treated with cyhalothrin co-treated with Allethrins] results in increased activity of GPT protein (PMID 33396045)
- [cypermethrin co-treated with decamethrin co-treated with fenvalerate co-treated with cyhalothrin co-treated with Allethrins] results in decreased expression of GRIA3 protein (PMID 34896426)
- [cypermethrin co-treated with decamethrin co-treated with fenvalerate co-treated with cyhalothrin co-treated with Allethrins] results in decreased expression of GRIK5 protein (PMID 34896426)
- [cypermethrin co-treated with decamethrin co-treated with fenvalerate co-treated with cyhalothrin co-treated with Allethrins] results in decreased expression of GRM1 protein (PMID 34896426)
- [cypermethrin co-treated with decamethrin co-treated with fenvalerate co-treated with cyhalothrin co-treated with Allethrins] results in decreased expression of GRM5 protein (PMID 34896426)
- [cypermethrin co-treated with decamethrin co-treated with fenvalerate co-treated with cyhalothrin co-treated with Allethrins] results in decreased expression of GRN protein (PMID 34896426)
- [cypermethrin co-treated with decamethrin co-treated with fenvalerate co-treated with cyhalothrin co-treated with Allethrins] results in decreased expression of GTF2I protein (PMID 34896426)
- [cypermethrin co-treated with decamethrin co-treated with fenvalerate co-treated with cyhalothrin co-treated with Allethrins] results in decreased expression of GUCY2E protein (PMID 34896426)
- [cypermethrin co-treated with decamethrin co-treated with fenvalerate co-treated with cyhalothrin co-treated with Allethrins] results in decreased expression of HADHA protein (PMID 34896426)
- [Allethrins co-treated with cyhalothrin co-treated with cypermethrin co-treated with decamethrin co-treated with fenvalerate] affects the expression of HDAC1 mRNA (PMID 33051911)
- [cypermethrin co-treated with decamethrin co-treated with fenvalerate co-treated with cyhalothrin co-treated with Allethrins] results in decreased expression of HDAC1 mRNA (PMID 33396045)
- [cypermethrin co-treated with decamethrin co-treated with fenvalerate co-treated with cyhalothrin co-treated with Allethrins] results in increased expression of HDAC1 mRNA (PMID 34896426)
- [Allethrins co-treated with cyhalothrin co-treated with cypermethrin co-treated with decamethrin co-treated with fenvalerate] affects the expression of HDAC10 mRNA (PMID 33051911)
- [cypermethrin co-treated with decamethrin co-treated with fenvalerate co-treated with cyhalothrin co-treated with Allethrins] results in decreased expression of HDAC10 mRNA (PMID 33396045, 34896426)
- [Allethrins co-treated with cyhalothrin co-treated with cypermethrin co-treated with decamethrin co-treated with fenvalerate] affects the expression of HDAC4 mRNA (PMID 33051911)
- [cypermethrin co-treated with decamethrin co-treated with fenvalerate co-treated with cyhalothrin co-treated with Allethrins] affects the expression of HDAC4 mRNA (PMID 33396045, 34896426)
- [fenvalerate co-treated with Allethrins co-treated with cypermethrin co-treated with decamethrin co-treated with cyhalothrin] results in decreased expression of HDAC4 mRNA (PMID 36053783)
- [cypermethrin co-treated with decamethrin co-treated with fenvalerate co-treated with cyhalothrin co-treated with Allethrins] affects the expression of HDC mRNA (PMID 34896426)
- [cypermethrin co-treated with decamethrin co-treated with fenvalerate co-treated with cyhalothrin co-treated with Allethrins] results in decreased expression of HIF1A mRNA (PMID 33396045)
- [cypermethrin co-treated with decamethrin co-treated with fenvalerate co-treated with cyhalothrin co-treated with Allethrins] results in increased expression of HIF1A mRNA (PMID 34896426)
- [cypermethrin co-treated with decamethrin co-treated with fenvalerate co-treated with cyhalothrin co-treated with Allethrins] results in decreased expression of HIF3A protein (PMID 34896426)
- [Allethrins co-treated with cyhalothrin co-treated with cypermethrin co-treated with decamethrin co-treated with fenvalerate] results in decreased expression of HMGCR mRNA (PMID 33051911)
- [cypermethrin co-treated with decamethrin co-treated with fenvalerate co-treated with cyhalothrin co-treated with Allethrins] affects the expression of HMGCR mRNA (PMID 34896426)
- [cypermethrin co-treated with decamethrin co-treated with fenvalerate co-treated with cyhalothrin co-treated with Allethrins] results in decreased expression of HMGCR mRNA (PMID 33396045)
- [fenvalerate co-treated with Allethrins co-treated with cypermethrin co-treated with decamethrin co-treated with cyhalothrin] results in increased expression of HMGCR mRNA (PMID 36053783)
- [Allethrins co-treated with cyhalothrin co-treated with cypermethrin co-treated with decamethrin co-treated with fenvalerate] results in decreased expression of HMGCS1 mRNA (PMID 33051911)
- [cypermethrin co-treated with decamethrin co-treated with fenvalerate co-treated with cyhalothrin co-treated with Allethrins] affects the expression of HMGCS1 mRNA (PMID 34896426)
- [cypermethrin co-treated with decamethrin co-treated with fenvalerate co-treated with cyhalothrin co-treated with Allethrins] results in decreased expression of HMGCS1 mRNA (PMID 33396045)
- [fenvalerate co-treated with Allethrins co-treated with cypermethrin co-treated with decamethrin co-treated with cyhalothrin] results in increased expression of HMGCS1 mRNA (PMID 36053783)
- [cypermethrin co-treated with decamethrin co-treated with fenvalerate co-treated with cyhalothrin co-treated with Allethrins] affects the expression of HMOX1 mRNA (PMID 34896426)
- [cypermethrin co-treated with decamethrin co-treated with fenvalerate co-treated with cyhalothrin co-treated with Allethrins] results in decreased expression of HMOX1 mRNA (PMID 33396045)
- [Allethrins co-treated with cyhalothrin co-treated with cypermethrin co-treated with decamethrin co-treated with fenvalerate] results in decreased expression of HP1BP3 mRNA (PMID 33051911)
- [cypermethrin co-treated with decamethrin co-treated with fenvalerate co-treated with cyhalothrin co-treated with Allethrins] affects the expression of HP1BP3 mRNA (PMID 34896426)
- [cypermethrin co-treated with decamethrin co-treated with fenvalerate co-treated with cyhalothrin co-treated with Allethrins] results in decreased expression of HP1BP3 mRNA (PMID 33396045)
- [Allethrins co-treated with cyhalothrin co-treated with cypermethrin co-treated with decamethrin co-treated with fenvalerate] results in decreased expression of HSD17B3 mRNA (PMID 33051911)
- [cypermethrin co-treated with decamethrin co-treated with fenvalerate co-treated with cyhalothrin co-treated with Allethrins] affects the expression of HSD17B3 mRNA (PMID 33396045, 34896426)
- [Allethrins co-treated with cyhalothrin co-treated with cypermethrin co-treated with decamethrin co-treated with fenvalerate] affects the expression of HSD3B1 mRNA (PMID 33051911)
- [cypermethrin co-treated with decamethrin co-treated with fenvalerate co-treated with cyhalothrin co-treated with Allethrins] affects the expression of HSD3B1 mRNA (PMID 34896426)
- [cypermethrin co-treated with decamethrin co-treated with fenvalerate co-treated with cyhalothrin co-treated with Allethrins] results in increased expression of HSD3B1 mRNA (PMID 33396045)
- [Allethrins co-treated with cyhalothrin co-treated with cypermethrin co-treated with decamethrin co-treated with fenvalerate] results in decreased expression of HSF2 mRNA (PMID 33051911)
- [cypermethrin co-treated with decamethrin co-treated with fenvalerate co-treated with cyhalothrin co-treated with Allethrins] affects the expression of HSF2 mRNA (PMID 34896426)
- [cypermethrin co-treated with decamethrin co-treated with fenvalerate co-treated with cyhalothrin co-treated with Allethrins] results in decreased expression of HSF2 mRNA (PMID 33396045)
- [cypermethrin co-treated with decamethrin co-treated with fenvalerate co-treated with cyhalothrin co-treated with Allethrins] results in decreased expression of HTRA4 protein (PMID 34896426)
- [cypermethrin co-treated with decamethrin co-treated with fenvalerate co-treated with cyhalothrin co-treated with Allethrins] results in decreased expression of IGSF9 protein (PMID 34896426)
- [Allethrins co-treated with cyhalothrin co-treated with cypermethrin co-treated with decamethrin co-treated with fenvalerate] results in decreased expression of INHBA mRNA (PMID 33051911)
- [cypermethrin co-treated with decamethrin co-treated with fenvalerate co-treated with cyhalothrin co-treated with Allethrins] affects the expression of INHBA mRNA (PMID 33396045)
- [cypermethrin co-treated with decamethrin co-treated with fenvalerate co-treated with cyhalothrin co-treated with Allethrins] results in increased expression of INHBA protein (PMID 34896426)
- [cypermethrin co-treated with decamethrin co-treated with fenvalerate co-treated with cyhalothrin co-treated with Allethrins] results in decreased expression of INSR protein (PMID 34896426)
- [cypermethrin co-treated with decamethrin co-treated with fenvalerate co-treated with cyhalothrin co-treated with Allethrins] results in decreased expression of INSRR protein (PMID 34896426)
- [cypermethrin co-treated with decamethrin co-treated with fenvalerate co-treated with cyhalothrin co-treated with Allethrins] results in decreased expression of INTS14 protein (PMID 34896426)
- [cypermethrin co-treated with decamethrin co-treated with fenvalerate co-treated with cyhalothrin co-treated with Allethrins] results in decreased expression of IQSEC3 protein (PMID 34896426)
- [cypermethrin co-treated with decamethrin co-treated with fenvalerate co-treated with cyhalothrin co-treated with Allethrins] results in decreased expression of ITPKC protein (PMID 34896426)
- [cypermethrin co-treated with decamethrin co-treated with fenvalerate co-treated with cyhalothrin co-treated with Allethrins] results in decreased expression of ITSN1 protein (PMID 34896426)
- [cypermethrin co-treated with decamethrin co-treated with fenvalerate co-treated with cyhalothrin co-treated with Allethrins] results in decreased expression of KBTBD8 protein (PMID 34896426)
- [cypermethrin co-treated with decamethrin co-treated with fenvalerate co-treated with cyhalothrin co-treated with Allethrins] results in decreased expression of KCNA5 protein (PMID 34896426)
- [cypermethrin co-treated with decamethrin co-treated with fenvalerate co-treated with cyhalothrin co-treated with Allethrins] results in decreased expression of KCNB2 protein (PMID 34896426)
- [cypermethrin co-treated with decamethrin co-treated with fenvalerate co-treated with cyhalothrin co-treated with Allethrins] results in decreased expression of KCNH3 protein (PMID 34896426)
- [cypermethrin co-treated with decamethrin co-treated with fenvalerate co-treated with cyhalothrin co-treated with Allethrins] results in decreased expression of KCNT1 protein (PMID 34896426)
- [cypermethrin co-treated with decamethrin co-treated with fenvalerate co-treated with cyhalothrin co-treated with Allethrins] results in decreased expression of KDM3A protein (PMID 34896426)
- [cypermethrin co-treated with decamethrin co-treated with fenvalerate co-treated with cyhalothrin co-treated with Allethrins] affects the expression of KISS1 protein (PMID 34896426)
- [fenvalerate co-treated with Allethrins co-treated with cypermethrin co-treated with decamethrin co-treated with cyhalothrin] results in increased expression of KISS1 protein (PMID 36053783)
- [Allethrins co-treated with cyhalothrin co-treated with cypermethrin co-treated with decamethrin co-treated with fenvalerate] results in decreased expression of KITLG mRNA (PMID 33051911)
- [cypermethrin co-treated with decamethrin co-treated with fenvalerate co-treated with cyhalothrin co-treated with Allethrins] affects the expression of KITLG mRNA (PMID 34896426)
- [cypermethrin co-treated with decamethrin co-treated with fenvalerate co-treated with cyhalothrin co-treated with Allethrins] results in increased expression of KITLG mRNA (PMID 33396045)
- [cypermethrin co-treated with decamethrin co-treated with fenvalerate co-treated with cyhalothrin co-treated with Allethrins] results in decreased expression of KLF4 mRNA (PMID 33396045)
- [cypermethrin co-treated with decamethrin co-treated with fenvalerate co-treated with cyhalothrin co-treated with Allethrins] results in decreased expression of L3MBTL2 protein (PMID 34896426)
- [cypermethrin co-treated with decamethrin co-treated with fenvalerate co-treated with cyhalothrin co-treated with Allethrins] results in decreased expression of LCT protein (PMID 34896426)
- [cypermethrin co-treated with decamethrin co-treated with fenvalerate co-treated with cyhalothrin co-treated with Allethrins] results in decreased expression of LEF1 protein (PMID 34896426)
- [cypermethrin co-treated with decamethrin co-treated with fenvalerate co-treated with cyhalothrin co-treated with Allethrins] results in decreased expression of LEPR protein (PMID 34896426)
- [cypermethrin co-treated with decamethrin co-treated with fenvalerate co-treated with cyhalothrin co-treated with Allethrins] results in decreased expression of LHB protein (PMID 34896426)
- [fenvalerate co-treated with Allethrins co-treated with cypermethrin co-treated with decamethrin co-treated with cyhalothrin] results in decreased expression of LHB protein (PMID 36053783)
- [Allethrins co-treated with cyhalothrin co-treated with cypermethrin co-treated with decamethrin co-treated with fenvalerate] affects the expression of LHCGR mRNA (PMID 33051911)
- [cypermethrin co-treated with decamethrin co-treated with fenvalerate co-treated with cyhalothrin co-treated with Allethrins] results in decreased expression of LHCGR mRNA (PMID 34896426)
- [cypermethrin co-treated with decamethrin co-treated with fenvalerate co-treated with cyhalothrin co-treated with Allethrins] results in increased expression of LHCGR mRNA (PMID 33396045)
- [fenvalerate co-treated with Allethrins co-treated with cypermethrin co-treated with decamethrin co-treated with cyhalothrin] results in decreased expression of LHR mRNA (PMID 36053783)
- [cypermethrin co-treated with decamethrin co-treated with fenvalerate co-treated with cyhalothrin co-treated with Allethrins] results in decreased expression of LPAR3 protein (PMID 34896426)
- [cypermethrin co-treated with decamethrin co-treated with fenvalerate co-treated with cyhalothrin co-treated with Allethrins] results in decreased expression of LPP protein (PMID 34896426)
- [cypermethrin co-treated with decamethrin co-treated with fenvalerate co-treated with cyhalothrin co-treated with Allethrins] results in decreased expression of LRRC8C protein (PMID 34896426)
- [cypermethrin co-treated with decamethrin co-treated with fenvalerate co-treated with cyhalothrin co-treated with Allethrins] results in decreased expression of LTBP2 protein (PMID 34896426)
- [cypermethrin co-treated with decamethrin co-treated with fenvalerate co-treated with cyhalothrin co-treated with Allethrins] results in decreased expression of MAGI2 protein (PMID 34896426)
- [cypermethrin co-treated with decamethrin co-treated with fenvalerate co-treated with cyhalothrin co-treated with Allethrins] results in increased expression of MAMDC4 protein (PMID 34896426)
